Organism: Homo sapiens
Source: UbiBrowser, known E3 ligase substrates

Substrates (6):
- RIPK1 (receptor interacting serine/threonine kinase 1): PMID 16968706
- RNF216 (ring finger protein 216)
- TLR4 (toll like receptor 4): PMID 15107846
- TLR8 (toll like receptor 8): PMID 31385713
- TLR9 (toll like receptor 9): PMID 15107846
- TRAF3 (TNF receptor associated factor 3): PMID 15107846

E3 family: RING
E3 ubiquitin ligase: RNF216 (ring finger protein 216)
